dvl3a (ZFIN:ZDB-GENE-010319-1)
Organism: Danio rerio
Type: Gene Ontology causal activity model

Annotated activities:
- dvl3a acts causally upstream of or within convergent extension involved in axis elongation [genetic interaction: PMID 16547521]
- dvl3a acts causally upstream of or within post-anal tail morphogenesis [genetic interaction: PMID 21610036]
- dvl3a acts causally upstream of or within canonical Wnt signaling pathway [direct assay: PMID 11237468]
Other statements:
- dvl3a (located in cell cortex) [genetic interaction: PMID 21074723]
- dvl3a (located in spindle) [genetic interaction: PMID 21074723]